Organism: Homo sapiens

Receptors in cell-cell communication lists:
GRM1 (Metabotropic glutamate receptor 1): listed by Pavlicev 2017
GRM2 (Metabotropic glutamate receptor 2): listed by Pavlicev 2017
GRM3 (Metabotropic glutamate receptor 3): listed by Pavlicev 2017
GRM4 (Metabotropic glutamate receptor 4): listed by Pavlicev 2017
GRM5 (Metabotropic glutamate receptor 5): listed by Pavlicev 2017
GRM6 (Metabotropic glutamate receptor 6): listed by Pavlicev 2017
GRM7 (Metabotropic glutamate receptor 7): listed by Pavlicev 2017
GRM8 (Metabotropic glutamate receptor 8): listed by Pavlicev 2017
OXGR1 (2-oxoglutarate receptor 1): listed by Pavlicev 2017

Ligand: GLUD2
Protein name: Glutamate dehydrogenase 2, mitochondrial